Vsx2 (MGI:MGI:88401)
Organism: Mus musculus
Type: Gene Ontology causal activity model

Annotated activities:
- Vsx2 acts causally upstream of or within retina morphogenesis in camera-type eye [mutant phenotype: PMID 8630490]
- Vsx2 acts causally upstream of or within retinal bipolar neuron differentiation (occurs in neural retinal epithelium; results in acquisition of features of bipolar neuron) [mutant phenotype: PMID 8630490]
- Vsx2 acts causally upstream of or within camera-type eye development (results in development of retina) [genetic interaction: PMID 15576400]
- Vsx2 acts causally upstream of or within negative regulation of cell population proliferation [mutant phenotype: PMID 16384989]
- Vsx2 acts causally upstream of or within cell fate commitment (occurs in neural retinal epithelium) [mutant phenotype: PMID 15576400]
- Vsx2 acts causally upstream of or within positive regulation of cell population proliferation [mutant phenotype: PMID 8630490]
- Vsx2 acts causally upstream of or within positive regulation of transcription by RNA polymerase II [direct assay: PMID 15767664]
- Vsx2 has protein binding; input Xpo1 [physical interaction: PMID 15767664]
Other statements:
- Vsx2 (located in cytoplasm (part of retinal ganglion cell)) [direct assay: PMID 19389377]
- Vsx2 (located in cytoplasm) [direct assay: PMID 15767664]
- Vsx2 (located in intracellular anatomical structure (part of motor neuron)) [direct assay: PMID 10482234]
- Vsx2 (located in nucleus (part of retinal ganglion cell)) [direct assay: PMID 19389377]
- Vsx2 (located in nucleus) [direct assay: PMID 15767664]